The Role of TNFA induced MSCs on Suppressive Inflammation by Increasing TGFB and IL-10
The Role of TNF-α induced MSCs on Suppressive Inflammation by Increasing TGF-β and IL-10. Agung Putra, et al. Open Access Maced J Med Sci. 2018 Oct 25;6(10):1779-1783. PMC6236029, F4

Schematic for MSCs polarisation under TNF-α stimulation; a) TNF-α binding to TNFR-1, then activating NF-κβ and ERK signalling which produces COX2 and (b) upregulate TLR-4 expression leading to polarise MSCs into MSCs type-1 that exhibit proinflammatory profile; c) COX-2 upregulation resulting in the increase of PGE2 secretion. The binding accumulation of PGE2 to EP2 and EP4 receptors of MSCs triggering the shift of MyD88-dependent proinflammatory (MyD88-independent pathway) to TRIF-TRAM mediated anti-inflammatory signal by a P110δ isoform of the PI3k kinase, then repolarise to MSCs type 2 (anti-inflammatory phenotype) and inducing TRAF3-IRF3 resulting in IL-10 secretion. IL-10 inhibit NF-κβ/IKκβ cytoplasmic and NF-κβ nucleic then control the inflammatory milieu leading to the strong TGF-β secretion

Candidate Homo sapiens genes, from OCR of the figure and alias matching: SDHD, MSC, TYRP1, TNF
